RBG2 (SGD:S000003405)
Organism: Saccharomyces cerevisiae S288C
Type: Gene Ontology causal activity model

Annotated activities:
- RBG2 has GTP binding [sequence similarity: PMID 10760581]
- RBG2 acts in cellular response to amino acid starvation [genetic interaction: PMID 23899355]
- RBG2 acts in cytoplasmic translation [genetic interaction: PMID 21076151]
- RBG2 has protein binding; input GIR2 [physical interaction: PMID 23899355]
Other statements:
- RBG2 (located in cytoplasm) [high throughput direct assay: PMID 14562095]